Pathway figure: Metabolism of glucoraphanin and glucobrassicin to biologically active metabolites
Paper: Phytochemicals from Cruciferous Vegetables, Epigenetics, and Prostate Cancer Prevention. Gregory W. Watson, et al. AAPS J. 2013 Oct;15(4):951-961. PMC3787240, F1

Caption: Metabolism of glucoraphanin and glucobrassicin to biologically active metabolites. a Sulforaphane is released from glucoraphanin by the plant enzyme myrosinase. Red dashed arrow marks the reactive carbon atom subject to glutathione conjugation. b Sulforaphane is metabolized via the mercapturic acid pathway into active metabolites. Glutathione-S-transferase (GST) first conjugates a GSH molecule (Glu-Cys-Gly) to the reactive carbon on sulforaphane. Glutamate is then removed by γ-glutamyltranspeptidase (GTP), followed by removal of the glycine residue by cysteinylglycinase (CGase). Cysteine is then acetylated by an acetyltransferase (AT) to sulforaphane-N-acetylcysteine, which is excreted in the urine. c Indole-3-carbinol is released from the glucosinolate glucobrassicin by myrosinase and undergoes spontaneous condensation in the acidic environment of the gut. Diindolylmethane (DIM) is the most abundant post-absorption acid condensation product. Acid condensation products can be modified further post-absorption. LTr 1 linear trimer 1, LTr 2 linear trimer 2. Structures from PubChem at National Center for Biotechnology Information (NCBI)
